MNXR151434: 1-Haloalkane halidohydrolase

Reaction: HX (MNXM727921) + 1-Alcohol (MNXM730357) = 1-Haloalkane (MNXM728272) + H2O (WATER)
Not balanced or not checked.

The same reaction in each source database:
- ModelSEED rxn14204 (1-Haloalkane halidohydrolase): H2O + 1-Haloalkane = 1-Alcohol + HX
